Enzyme: PPP1CC
Organism: Homo sapiens
Modification: dephosphorylation
Protein name: Serine/threonine-protein phosphatase PP1-gamma catalytic subunit

Substrates and sites (the sources may list a subunit or partner of the modifying enzyme):
- AHCYL1: Ser68 [SIGNOR; PMID 17635105]
- AKT1: Ser473 [DEPOD, SIGNOR; PMID 14633703]
- ATM: Ser1981 [DEPOD; PMID 20188555]
- AURKA: Thr288 [DEPOD; PMID 11039908]
- AXIN1: Ser75 [DEPOD, SIGNOR; PMID 17318175]; Ser77 [DEPOD, SIGNOR; PMID 17318175]; Ser217 [DEPOD, SIGNOR; PMID 17318175]; Ser469 [DEPOD, SIGNOR; PMID 17318175]
- CASP2: Ser164 [SIGNOR; PMID 19531356]
- CDC25C: Ser216 [DEPOD; PMID 14592972, 16467385]
- CDK9: Ser175 [SIGNOR; PMID 21533037]; Thr186 [SIGNOR; PMID 21533037]
- GAD1: Thr91 [DEPOD; PMID 15147202]
- H2AX: Ser140 [DEPOD; PMID 12926989]
- H3C3: Thr4 [DEPOD; PMID 21514157]; Ser11 [DEPOD; PMID 21514157]; Thr12 [DEPOD; PMID 21514157]; Ser29 [DEPOD; PMID 21514157]
- IFIH1: Ser88 [SIGNOR; PMID 23499489, 25865883]
- MAPT: Ser199 [DEPOD; PMID 16262633]; Ser202 [DEPOD; PMID 16262633]; Thr205 [DEPOD; PMID 16262633]; Thr212 [DEPOD; PMID 16262633]; Ser214 [DEPOD; PMID 16262633]; Ser235 [DEPOD; PMID 16262633]; Ser262 [DEPOD; PMID 16262633]; Ser396 [DEPOD; PMID 16262633]; Ser404 [DEPOD; PMID 16262633]; Ser409 [DEPOD; PMID 16262633]
- MDM2: Ser370 [SIGNOR; PMID 23277204]
- NOS3: Thr495 [DEPOD, SIGNOR; PMID 19036824]
- PRKCD: Thr507 [DEPOD; PMID 11959144]; Ser645 [DEPOD; PMID 11959144]; Ser664 [DEPOD; PMID 11959144]
- PTPN7: Ser44 [DEPOD; PMID 14613483]
- RIGI: Ser8 [SIGNOR; PMID 23499489]
- STK3: Thr180 [DEPOD; PMID 21199877]
- STK4: Thr183 [DEPOD; PMID 21199877]
- TP53: Ser15 [DEPOD, SIGNOR; PMID 15178317, 16501611]; Ser37 [DEPOD, SIGNOR; PMID 15178317, 16501611]